EC 6.1.1.3: threonine-tRNA ligase (BRENDA) (part 2 of 6)
Reaction: ATP + L-threonine + tRNAThr = AMP + diphosphate + L-threonyl-tRNAThr

Substrates and products (continued):
- ATP + L-threonine + tRNAThr -> AMP + diphosphate + L-threonyl-tRNAThr (the main chains atoms of Tyr119 and Tyr120 are sufficient to prevent the deacylation of Thr-tRNAThr); Pyrococcus abyssi [Hussain 2006]
- ATP + L-threonine + tRNAThr -> AMP + diphosphate + L-threonyl-tRNAThr (the zinc atom in the active site is essential for the recognition of threonine); Escherichia coli K-12 [Caillet 2007]
- ATP + L-threonine + tRNAThr <=> AMP + diphosphate + L-threonyl-tRNAThr (determination of substrate binding sites, catalytic sites, and catalytic mechanism); Methanosarcina mazei [Rigden 2004]
- ATP + L-threonine + tRNAThr <=> AMP + diphosphate + L-threonyl-tRNAThr (editing mechanism); Pyrococcus abyssi [Dwivedi 2004]
- ATP + L-threonine + tRNAThr <=> AMP + diphosphate + L-threonyl-tRNAThr (via AMP-L-threonine-enzyme intermediate in a two-step process); Escherichia coli [Zurek 2004]
- ATP + L-threonine + tRNAThr1 -> AMP + diphosphate + L-threonyl-tRNAThr1 (specific binding mode of mitochondrial tRNAThr1 to mitochondrial ScmtThrRS); Saccharomyces cerevisiae, Saccharomyces cerevisiae ATCC 204508 / S288c [Zhou 2014]
- Formycin 5'-triphosphate + L-threonine + tRNAThr -> ?; Saccharomyces cerevisiae, Rattus norvegicus [Freist 1978, Dignam 1980]

Cofactors:
- cofactor binding structure, modeling; Escherichia coli [Dock-Bregeon 2004]
- AMP; Pyrococcus abyssi, Helicobacter pylori, Saccharolobus solfataricus, Methanocaldococcus jannaschii, Archaeoglobus fulgidus, Halobacterium sp., Escherichia coli, Methanosarcina mazei [Dwivedi 2004, Ruan 2005, Dock-Bregeon 2004, Korencic 2004, Rigden 2004, Zurek 2004]
- ATP; Escherichia coli, Cricetulus griseus, Oryctolagus cuniculus, Staphylococcus aureus, Haloferax volcanii, Aeropyrum pernix, Pyrococcus abyssi, Helicobacter pylori, Saccharolobus solfataricus, Methanocaldococcus jannaschii, Archaeoglobus fulgidus, Halobacterium sp., Methanosarcina mazei, Escherichia coli K-12, Arabidopsis thaliana, Saccharomyces cerevisiae, Candida albicans, Yersinia pestis, Burkholderia thailandensis, Homo sapiens, Mesomycoplasma mobile [Bovee 2003, Dock-Bregeon 2000, Sankaranarayanan 1999, Nathanson 2000, Torres-Larios 2003, Caillet 2003, Sankaranarayanan 2000, Torres-Larios 2002, Nagaoka 2003, Dwivedi 2004, Ruan 2005, Dock-Bregeon 2004, Korencic 2004, Rigden 2004, Zurek 2004, Hussain 2006, Caillet 2007, Malde 2009, Shimizu 2009, Berglund 2009, Minajigi 2011, Minajigi 2010, Su 2011, Ling 2010, Ahmad 2012]
- ATP; further papers [Ling 2012a, Teng 2013, Bushnell 2012, Ling 2012b, Wei 2017, Wellman 2014, Ye 2015, Zhou 2016, Dutta 2018, Zhou 2014, Wu 2014]
- ATP (binding structure); Escherichia coli [Li 2014]
- ATP (identification of the ATP-binding regions of BaThrRS, docking of ATP to the protein, and modeling of the binding structure, predicted binding mode of ATP, overview); Brucella abortus [Li 2016]

Metals and ions:
- K+ (activates); Rattus norvegicus [Holley 1961]
- K+ (optimal concentration: 150 mM KCl); Saccharomyces pastorianus [Yamada 1978]
- Mg2+; Saccharolobus solfataricus, Methanocaldococcus jannaschii, Archaeoglobus fulgidus, Halobacterium sp., Escherichia coli, Pyrococcus abyssi, Escherichia coli K-12, Saccharomyces cerevisiae, Candida albicans [Ruan 2005, Dock-Bregeon 2004, Korencic 2004, Hussain 2006, Caillet 2007, Su 2011, Ling 2010]
- Mg2+ (Mg2+ can be substituted by Ba2+, Ca2+, Mn2+ and Co2+); Rattus norvegicus [Freist 1995]
- Mg2+ (Mg2+ can be substituted by Ca2+ and Mn2+. Zn2+ and Ni2+ can only very poorly replace Mg2+); Escherichia coli [Freist 1995]
- Mg2+ (binding and structure modeling, ligand coordination); Escherichia coli [Zurek 2004]
- Mg2+ (optimal concentration: 20 mM MgCl2); Saccharomyces pastorianus [Yamada 1978]
- Mg2+ (required); Aesculus hippocastanum, Saccharomyces pastorianus, Mus musculus, Thermus thermophilus, Escherichia coli, Homo sapiens, Rattus norvegicus, Saccharomyces cerevisiae, Bos taurus, Oryctolagus cuniculus, Geobacillus stearothermophilus, Staphylococcus aureus, Arabidopsis thaliana, Brucella abortus, Mesomycoplasma mobile [Freist 1995, Bovee 2003, Torres-Larios 2003, Minajigi 2011, Minajigi 2010, Wei 2017, Li 2014, Wellman 2014, Ye 2015, Li 2016, Zhou 2016, Dutta 2018, Zhou 2014, Wu 2014]
- NH4+ (partial activation); Rattus norvegicus [Holley 1961]
- Ni2+ (the enzyme can bind one Ni2+ per subunit, binding of nickel inhibits the oxidation of enzyme residue Cys182 by H2O2 or air); Escherichia coli [Wu 2014]
- Phosphorus (phosphoprotein containing phosphoserine, activity can be modulated by reversible phosphorylation); Cricetulus griseus [Gerken 1984]
- Rb+ (partial activation); Rattus norvegicus [Holley 1961]
- Zn2+; Escherichia coli, Aeropyrum pernix [Ruan 2005, Shimizu 2009]
- Zn2+ (assures that no valine is bound); Escherichia coli [Dock-Bregeon 2004]
- Zn2+ (binding and structure modeling, ligand coordination); Escherichia coli [Zurek 2004]
- Zn2+ (contains a Zn2+ ion); Saccharomyces cerevisiae [Ling 2012b]
- Zn2+ (enzyme contains 1 Zn2+ per subunit); Escherichia coli [Freist 1995]
- Zn2+ (essential, binds at the active site); Escherichia coli [Sankaranarayanan 1999]
- Zn2+ (mediates amino acid discrimination of the enzyme, located in the active site, formation of a pentacoordinate intermediatewith both the amino group and the side chain hydroxyl of L-threonine); Escherichia coli [Sankaranarayanan 2000]
- Zn2+ (mediates amino acid discrimination, binding model); Aeropyrum pernix [Nagaoka 2003]
- Zn2+ (the enzyme can bind one Zn2+ per subunit, crystal structure analysis, PDB ID 1EVK, residues C334, H385 and H511 coordinate a zinc ion, which is essential for aminoacylation. Binding of zinc inhibits the oxidation of enzyme residue Cys182 by H2O2 or air); Escherichia coli [Wu 2014]
- Zn2+ (the presence of dynamically rigid zinc ion coordination sphere and bipartite mode of recognition of ectRNAThr are observed); Escherichia coli [Dutta 2018]
- Zn2+ (used to discriminate against the isosteric valine at the activation step); Escherichia coli [Dock-Bregeon 2000]
- Zn2+ (zinc binding in the catalytic site, the active site zinc atom is essential for the recognition of threonine, three amino acids forming the zinc-binding site, overview); Escherichia coli K-12 [Caillet 2007]

Activators (+):
- 3-hydroxynorvaline enhances the ATPase function of the synthetic site, at a rate not increased by nonaminoacylatable tRNA; Escherichia coli [Minajigi 2011]
- spermine (has a stimulatory and synergistic effect with Mg2+, cannot replace Mg2+ in activation); Rattus norvegicus [Aoyama 1990]
- spermine (no effect on the overall reaction as well as on the rate of ATP-diphosphate exchange. At low Mg2+ (1 mM) concentration spermine activates 8fold ATP-diphosphate exchange and 23fold the threonyl-tRNA synthesis); Rattus norvegicus [Aoyama 1973]

Inhibitors (-):
- development of novel borrelidin derivatives and rational design of structure-based ThrRS inhibitors, overview; Escherichia coli [Li 2014]
- reactive oxygen species cause editing defect and misacylation by WT ThrRS; Escherichia coli [Ling 2010]
- the BaThrRS-binding site structure for inhibitors is analyzed. Virtual database screening for inhibitors of the enzyme using docking studies, free energy of binding between BaThrRS and inhibitors, overview; Brucella abortus [Li 2016]
- (2S,3R)-2,3-diamino-N-(((E)-3-(6-aminopyrimidin-4-yl)-styryl)sulfonyl)butanamide; Burkholderia thailandensis, Escherichia coli, Homo sapiens, Yersinia pestis [Teng 2013]
- (2S,3R)-2-amino-3-hydroxy-N-((3-(1-oxoisoindolin-5-yl)-phenyl)sulfonyl)butanamide; Burkholderia thailandensis, Escherichia coli, Homo sapiens, Yersinia pestis [Teng 2013]
- (2S,3R)-2-amino-3-hydroxy-N-((3-(3-methyl-1H-indazol-5-yl)phenyl)sulfonyl)butanamide; Burkholderia thailandensis, Escherichia coli, Homo sapiens, Yersinia pestis [Teng 2013]
- (2S,3R)-2-amino-3-hydroxy-N-((4-phenoxyphenyl)sulfonyl)-butanamide; Burkholderia thailandensis, Escherichia coli, Homo sapiens, Yersinia pestis [Teng 2013]
- (2S,3R)-2-amino-3-hydroxy-N-methyl-N-((3-(1-oxoisoindolin-5-yl)phenyl)sulfonyl)butanamide; Burkholderia thailandensis, Escherichia coli, Homo sapiens, Yersinia pestis [Teng 2013]
- (2S,3R)-2-amino-N'-(3-(4-amino-2-chloroquinazolin-7-yl)-phenyl)-3-hydroxybutanehydrazide; Burkholderia thailandensis, Escherichia coli, Homo sapiens, Yersinia pestis [Teng 2013]
- (2S,3R)-2-amino-N-(((E)-3-(6-aminopyrimidin-4-yl)styryl)-sulfonyl)-3-hydroxy-4-methylpentanamide; Burkholderia thailandensis, Escherichia coli, Homo sapiens, Yersinia pestis [Teng 2013]
- (2S,3R)-2-amino-N-(((E)-3-(6-aminopyrimidin-4-yl)styryl)-sulfonyl)-3-hydroxybutanamide; Burkholderia thailandensis, Escherichia coli, Homo sapiens, Yersinia pestis [Teng 2013]
- (2S,3R)-2-amino-N-(((E)-3-(6-aminopyrimidin-4-yl)styryl)-sulfonyl)-3-hydroxypentanamide; Burkholderia thailandensis, Escherichia coli, Homo sapiens, Yersinia pestis [Teng 2013]
- (2S,3R)-2-amino-N-((3-(1-amino-3-chloroisoquinolin-6-yl)-phenyl)sulfonyl)-3-hydroxybutanamide; Burkholderia thailandensis, Escherichia coli, Homo sapiens, Yersinia pestis [Teng 2013]
- (2S,3R)-2-amino-N-((3-(1-aminoisoquinolin-6-yl)phenyl)-sulfonyl)-3-hydroxybutanamide; Burkholderia thailandensis, Escherichia coli, Homo sapiens, Yersinia pestis [Teng 2013]
- (2S,3R)-2-amino-N-((3-(2,4-diaminoquinazolin-7-yl)phenyl)-sulfonyl)-3-hydroxybutanamide; Burkholderia thailandensis, Escherichia coli, Homo sapiens, Yersinia pestis [Teng 2013]
- (2S,3R)-2-amino-N-((3-(3-chloro-1H-indazol-5-yl)phenyl)-sulfonyl)-3-hydroxybutanamide; Burkholderia thailandensis, Escherichia coli, Homo sapiens, Yersinia pestis [Teng 2013]
- (2S,3R)-2-amino-N-((3-(4-amino-2-chloroquinazolin-7-yl)-phenyl)sulfonyl)-3-hydroxybutanamide; Burkholderia thailandensis, Escherichia coli, Homo sapiens, Yersinia pestis [Teng 2013]
- (2S,3R)-2-amino-N-((3-(4-amino-2-methylquinazolin-7-yl)-phenyl)sulfonyl)-3-hydroxybutanamide; Burkholderia thailandensis, Escherichia coli, Homo sapiens, Yersinia pestis [Teng 2013]
- (2S,3R)-2-amino-N-((3-(4-aminoquinazolin-7-yl)phenyl)-sulfonyl)-3-hydroxybutanamide; Burkholderia thailandensis, Escherichia coli, Homo sapiens, Yersinia pestis [Teng 2013]
- (2S,3R)-2-amino-N-((7-(6-aminopyrimidin-4-yl)naphthalen-2-yl)sulfonyl)-3-hydroxybutanamide; Burkholderia thailandensis, Escherichia coli, Homo sapiens, Yersinia pestis [Teng 2013]
- (2S,3R)-2-amino-N-(3-(4-amino-2-chloroquinazolin-7-yl)-benzyl)-3-hydroxybutanamide; Burkholderia thailandensis, Escherichia coli, Homo sapiens, Yersinia pestis [Teng 2013]
- (2S,3R)-N-(((E)-3-(6-aminopyrimidin-4-yl)styryl)sulfonyl)-2,3-dihydroxybutanamide; Burkholderia thailandensis, Escherichia coli, Homo sapiens, Yersinia pestis [Teng 2013]
- (2S,3R)-N-((7-(7H-pyrrolo[2,3-d]pyrimidin-4-yl)-3,4-dihydroisoquinolin-2(1H)-yl)sulfonyl)-2-amino-3-hydroxybutanamide; Burkholderia thailandensis, Escherichia coli, Homo sapiens, Yersinia pestis [Teng 2013]
- (2S,3R)-N-((7-(7H-pyrrolo[2,3-d]pyrimidin-4-yl)naphthalen-2-yl)sulfonyl)-2-amino-3-hydroxybutanamide; Burkholderia thailandensis, Escherichia coli, Homo sapiens, Yersinia pestis [Teng 2013]
- 2'-deoxyadenosine 5'-triphosphate; Saccharomyces cerevisiae [Freist 1978]
- 2'-O-methyladenosine 5'-triphosphate; Saccharomyces cerevisiae [Freist 1978]
- 3'-Deoxyadenosine 5'-triphosphate; Saccharomyces cerevisiae [Freist 1978]
- 3'-O-Methyladenosine 5'-triphosphate; Saccharomyces cerevisiae [Freist 1978]
- 5'-O-[N-(threonyl)-sulfamoyl] adenosine; Burkholderia thailandensis, Escherichia coli, Homo sapiens, Yersinia pestis [Teng 2013]
- borrelidin; Escherichia coli, Burkholderia thailandensis, Homo sapiens, Yersinia pestis [Freist 1995, Teng 2013]
- borrelidin (inhibition mechanism via conformational change abolishing the activation of threonine, a unique hydrophobic cluster near the active site contributes to differences in borrelidin inhibition among threonyl-tRNA synthetases of different origin, comparison, overview); Archaeoglobus fulgidus, Halobacterium sp., Helicobacter pylori, Methanocaldococcus jannaschii, Saccharolobus solfataricus [Ruan 2005]
- borrelidin (is an 18-membered macrolide polyketide produced by several actinomycete bacteria of the Streptomyces spp.. Identification of borrelidin binding site on threonyl-tRNA synthetase, molecular docking, overview. Borrelidin binds the pocket outside but adjacent to the active site of ThrRS, consisting of residues Y313, R363, R375, P424, E458, G459, and K465. Borrelidin may induce the cleft closure, which blocks the release of Thr-AMP and phosphate, to inhibit activity of ThrRS rather than inhibit the binding of ATP and threonine); Escherichia coli [Li 2014]
- borrelidin (predicted binding mode of borrelidin, BaThrRS enzyme homology structure model docking of the ligand, overview); Brucella abortus [Li 2016]
- borrelidin (slowly but tight binding, noncompetitive with respect to threonine and ATP, inhibition mechanism via conformational change abolishing the activation of threonine, a unique hydrophobic cluster near the active site contributes to differences in borrelidin inhibition among threonyl-tRNA synthetases of different origin, comparison, overview); Escherichia coli [Ruan 2005]
- H2O2 (oxidation of ThrRS by H2O2 causes editing defects and Ser misincorporation at Thr codons due to oxidation of Cys182, zinc or nickel ions inhibit C182 oxidation by hydrogen peroxide. Reducing the oxidized ThrRS with DTT or sodium arsenite (NaAsO2) recovers the editing activity, cysteine residue C182 is reversibly oxidized); Escherichia coli [Wu 2014]
- hydrogen peroxide (oxidizes cysteine182 residue critical for editing, which leads to Ser-tRNAThr formation and protein mistranslation that impaired growth of Escherichia coli. Presence of major heat shock proteases is required to allow cell growth in medium containing serine and hydrogen peroxide, which suggests that the mistranslated proteins are misfolded); Escherichia coli [Ling 2010]
- operator mRNA domain 2; Escherichia coli [Torres-Larios 2002]
- Purineriboside 5'-triphosphate; Saccharomyces cerevisiae [Freist 1978]
- tert-butyl((2S,3R)-1-(3-(1H-indazol-5-yl)-benzenesulfonamido)-3-(tert-butoxy)-1-oxobutan-2-yl)-carbamate; Burkholderia thailandensis, Escherichia coli, Homo sapiens, Yersinia pestis [Teng 2013]
- threonyl-AMP; Burkholderia thailandensis, Escherichia coli, Homo sapiens, Yersinia pestis [Teng 2013]
- tubercidin 5'-triphosphate; Saccharomyces cerevisiae [Freist 1978]
- ZINC27215482 (docking analysis, overview. The best inhibitor, which can be used to develop novel drugs against bovine brucellosis); Brucella abortus [Li 2016]
- ZINC35270978; Brucella abortus [Li 2016]
- ZINC35458951; Brucella abortus [Li 2016]
- ZINC67910544; Brucella abortus [Li 2016]
- ZINC72320615; Brucella abortus [Li 2016]
- ZINC72320626; Brucella abortus [Li 2016]
- Zn2+ (inhibits the editing reaction); Escherichia coli [Dock-Bregeon 2004]

Ki:
- 0.0000003 mM for (2S,3R)-2-amino-N-((3-(4-amino-2-chloroquinazolin-7-yl)-phenyl)sulfonyl)-3-hydroxybutanamide (with L-serine as substrate, in 60 mM Tris, pH 7.6, 10 mM MgCl2, 20 mM KCl, temperature not specified in the publication); Burkholderia thailandensis [Teng 2013]
- 0.0000006 mM for (2S,3R)-N-((7-(7H-pyrrolo[2,3-d]pyrimidin-4-yl)naphthalen-2-yl)sulfonyl)-2-amino-3-hydroxybutanamide (with L-serine as substrate, in 60 mM Tris, pH 7.6, 10 mM MgCl2, 20 mM KCl, temperature not specified in the publication); Burkholderia thailandensis [Teng 2013]
- 0.0000007 mM for (2S,3R)-2-amino-N-((3-(4-amino-2-chloroquinazolin-7-yl)-phenyl)sulfonyl)-3-hydroxybutanamide (with L-serine as substrate, in 60 mM Tris, pH 7.6, 10 mM MgCl2, 20 mM KCl, temperature not specified in the publication); Yersinia pestis [Teng 2013]
- 0.0000007 mM for (2S,3R)-2-amino-N-((7-(6-aminopyrimidin-4-yl)naphthalen-2-yl)sulfonyl)-3-hydroxybutanamide (with L-serine as substrate, in 60 mM Tris, pH 7.6, 10 mM MgCl2, 20 mM KCl, temperature not specified in the publication); Burkholderia thailandensis [Teng 2013]
- 0.0000008 mM for (2S,3R)-2-amino-N-((3-(4-amino-2-chloroquinazolin-7-yl)-phenyl)sulfonyl)-3-hydroxybutanamide (with L-serine as substrate, in 60 mM Tris, pH 7.6, 10 mM MgCl2, 20 mM KCl, temperature not specified in the publication); Escherichia coli [Teng 2013]
- 0.0000009 mM for (2S,3R)-2-amino-N-((3-(4-aminoquinazolin-7-yl)phenyl)-sulfonyl)-3-hydroxybutanamide (with L-serine as substrate, in 60 mM Tris, pH 7.6, 10 mM MgCl2, 20 mM KCl, temperature not specified in the publication); Burkholderia thailandensis [Teng 2013]
- 0.0000011 mM for (2S,3R)-2-amino-N-(((E)-3-(6-aminopyrimidin-4-yl)styryl)-sulfonyl)-3-hydroxybutanamide (with L-serine as substrate, in 60 mM Tris, pH 7.6, 10 mM MgCl2, 20 mM KCl, temperature not specified in the publication); Burkholderia thailandensis [Teng 2013]
- 0.0000012 mM for (2S,3R)-2-amino-N-((3-(4-amino-2-chloroquinazolin-7-yl)-phenyl)sulfonyl)-3-hydroxybutanamide (with L-serine as substrate, in 60 mM Tris, pH 7.6, 10 mM MgCl2, 20 mM KCl, temperature not specified in the publication); Homo sapiens [Teng 2013]
- 0.0000018 mM for (2S,3R)-2-amino-N-(((E)-3-(6-aminopyrimidin-4-yl)styryl)-sulfonyl)-3-hydroxybutanamide (with L-serine as substrate, in 60 mM Tris, pH 7.6, 10 mM MgCl2, 20 mM KCl, temperature not specified in the publication); Yersinia pestis [Teng 2013]
- 0.0000018 mM for (2S,3R)-N-((7-(7H-pyrrolo[2,3-d]pyrimidin-4-yl)naphthalen-2-yl)sulfonyl)-2-amino-3-hydroxybutanamide (with L-serine as substrate, in 60 mM Tris, pH 7.6, 10 mM MgCl2, 20 mM KCl, temperature not specified in the publication); Yersinia pestis, Homo sapiens [Teng 2013]
- 0.000002 mM for (2S,3R)-2-amino-N-((7-(6-aminopyrimidin-4-yl)naphthalen-2-yl)sulfonyl)-3-hydroxybutanamide (with L-serine as substrate, in 60 mM Tris, pH 7.6, 10 mM MgCl2, 20 mM KCl, temperature not specified in the publication); Yersinia pestis [Teng 2013]
- 0.0000022 mM for (2S,3R)-2-amino-N-((3-(4-aminoquinazolin-7-yl)phenyl)-sulfonyl)-3-hydroxybutanamide (with L-serine as substrate, in 60 mM Tris, pH 7.6, 10 mM MgCl2, 20 mM KCl, temperature not specified in the publication); Yersinia pestis [Teng 2013]
- 0.0000024 mM for (2S,3R)-N-((7-(7H-pyrrolo[2,3-d]pyrimidin-4-yl)naphthalen-2-yl)sulfonyl)-2-amino-3-hydroxybutanamide (with L-serine as substrate, in 60 mM Tris, pH 7.6, 10 mM MgCl2, 20 mM KCl, temperature not specified in the publication); Escherichia coli [Teng 2013]
- 0.0000027 mM for (2S,3R)-2-amino-N-(((E)-3-(6-aminopyrimidin-4-yl)styryl)-sulfonyl)-3-hydroxybutanamide (with L-serine as substrate, in 60 mM Tris, pH 7.6, 10 mM MgCl2, 20 mM KCl, temperature not specified in the publication); Escherichia coli [Teng 2013]
- 0.0000027 mM for (2S,3R)-2-amino-N-(((E)-3-(6-aminopyrimidin-4-yl)styryl)-sulfonyl)-3-hydroxypentanamide (Ki above 0.05 mM, with L-serine as substrate, in 60 mM Tris, pH 7.6, 10 mM MgCl2, 20 mM KCl, temperature not specified in the publication); Yersinia pestis [Teng 2013]
- 0.0000027 mM for (2S,3R)-2-amino-N-((7-(6-aminopyrimidin-4-yl)naphthalen-2-yl)sulfonyl)-3-hydroxybutanamide (with L-serine as substrate, in 60 mM Tris, pH 7.6, 10 mM MgCl2, 20 mM KCl, temperature not specified in the publication); Escherichia coli [Teng 2013]
- 0.0000028 mM for 5'-O-[N-(threonyl)-sulfamoyl] adenosine (with L-serine as substrate, in 60 mM Tris, pH 7.6, 10 mM MgCl2, 20 mM KCl, temperature not specified in the publication); Burkholderia thailandensis [Teng 2013]
- 0.0000029 mM for (2S,3R)-2-amino-N-((3-(2,4-diaminoquinazolin-7-yl)phenyl)-sulfonyl)-3-hydroxybutanamide (with L-serine as substrate, in 60 mM Tris, pH 7.6, 10 mM MgCl2, 20 mM KCl, temperature not specified in the publication); Burkholderia thailandensis [Teng 2013]
- 0.0000029 mM for (2S,3R)-2-amino-N-((3-(4-aminoquinazolin-7-yl)phenyl)-sulfonyl)-3-hydroxybutanamide (with L-serine as substrate, in 60 mM Tris, pH 7.6, 10 mM MgCl2, 20 mM KCl, temperature not specified in the publication); Escherichia coli [Teng 2013]
- 0.000003 mM for (2S,3R)-2-amino-N-((7-(6-aminopyrimidin-4-yl)naphthalen-2-yl)sulfonyl)-3-hydroxybutanamide (with L-serine as substrate, in 60 mM Tris, pH 7.6, 10 mM MgCl2, 20 mM KCl, temperature not specified in the publication); Homo sapiens [Teng 2013]
- 0.0000033 mM for (2S,3R)-2-amino-N-((3-(4-aminoquinazolin-7-yl)phenyl)-sulfonyl)-3-hydroxybutanamide (with L-serine as substrate, in 60 mM Tris, pH 7.6, 10 mM MgCl2, 20 mM KCl, temperature not specified in the publication); Homo sapiens [Teng 2013]
- 0.0000034 mM for borrelidin (pH 7.4, 30°C, recombinant wild-type enzyme); Escherichia coli [Li 2014]
- 0.0000039 mM for (2S,3R)-2-amino-3-hydroxy-N-((3-(1-oxoisoindolin-5-yl)-phenyl)sulfonyl)butanamide (with L-serine as substrate, in 60 mM Tris, pH 7.6, 10 mM MgCl2, 20 mM KCl, temperature not specified in the publication); Yersinia pestis [Teng 2013]
- 0.000004 mM for (2S,3R)-N-((7-(7H-pyrrolo[2,3-d]pyrimidin-4-yl)-3,4-dihydroisoquinolin-2(1H)-yl)sulfonyl)-2-amino-3-hydroxybutanamide (with L-serine as substrate, in 60 mM Tris, pH 7.6, 10 mM MgCl2, 20 mM KCl, temperature not specified in the publication); Burkholderia thailandensis [Teng 2013]
- 0.000004 mM for borrelidin (pH 7.5, 37°C, wild-type enzyme); Escherichia coli [Ruan 2005]
- 0.0000041 mM for (2S,3R)-2-amino-N-(((E)-3-(6-aminopyrimidin-4-yl)styryl)-sulfonyl)-3-hydroxybutanamide (with L-serine as substrate, in 60 mM Tris, pH 7.6, 10 mM MgCl2, 20 mM KCl, temperature not specified in the publication); Homo sapiens [Teng 2013]
- 0.0000043 mM for (2S,3R)-2-amino-N-(((E)-3-(6-aminopyrimidin-4-yl)styryl)-sulfonyl)-3-hydroxypentanamide (Ki above 0.05 mM, with L-serine as substrate, in 60 mM Tris, pH 7.6, 10 mM MgCl2, 20 mM KCl, temperature not specified in the publication); Escherichia coli [Teng 2013]
- 0.0000045 mM for borrelidin (pH 7.5, 55°C, wild-type enzyme); Saccharolobus solfataricus [Ruan 2005]
- 0.0000052 mM for (2S,3R)-N-((7-(7H-pyrrolo[2,3-d]pyrimidin-4-yl)-3,4-dihydroisoquinolin-2(1H)-yl)sulfonyl)-2-amino-3-hydroxybutanamide (with L-serine as substrate, in 60 mM Tris, pH 7.6, 10 mM MgCl2, 20 mM KCl, temperature not specified in the publication); Homo sapiens [Teng 2013]
- 0.0000057 mM for (2S,3R)-N-((7-(7H-pyrrolo[2,3-d]pyrimidin-4-yl)-3,4-dihydroisoquinolin-2(1H)-yl)sulfonyl)-2-amino-3-hydroxybutanamide (with L-serine as substrate, in 60 mM Tris, pH 7.6, 10 mM MgCl2, 20 mM KCl, temperature not specified in the publication); Yersinia pestis [Teng 2013]
- 0.0000074 mM for (2S,3R)-2-amino-3-hydroxy-N-((3-(1-oxoisoindolin-5-yl)-phenyl)sulfonyl)butanamide (with L-serine as substrate, in 60 mM Tris, pH 7.6, 10 mM MgCl2, 20 mM KCl, temperature not specified in the publication); Burkholderia thailandensis [Teng 2013]
- 0.0000077 mM for (2S,3R)-2-amino-3-hydroxy-N-((3-(1-oxoisoindolin-5-yl)-phenyl)sulfonyl)butanamide (with L-serine as substrate, in 60 mM Tris, pH 7.6, 10 mM MgCl2, 20 mM KCl, temperature not specified in the publication); Escherichia coli [Teng 2013]
- 0.0000082 mM for (2S,3R)-2-amino-N-((3-(2,4-diaminoquinazolin-7-yl)phenyl)-sulfonyl)-3-hydroxybutanamide (with L-serine as substrate, in 60 mM Tris, pH 7.6, 10 mM MgCl2, 20 mM KCl, temperature not specified in the publication); Yersinia pestis [Teng 2013]
- 0.0000093 mM for (2S,3R)-2-amino-N-((3-(4-amino-2-methylquinazolin-7-yl)-phenyl)sulfonyl)-3-hydroxybutanamide (with L-serine as substrate, in 60 mM Tris, pH 7.6, 10 mM MgCl2, 20 mM KCl, temperature not specified in the publication); Yersinia pestis [Teng 2013]
- 0.0000095 mM for (2S,3R)-N-((7-(7H-pyrrolo[2,3-d]pyrimidin-4-yl)-3,4-dihydroisoquinolin-2(1H)-yl)sulfonyl)-2-amino-3-hydroxybutanamide (with L-serine as substrate, in 60 mM Tris, pH 7.6, 10 mM MgCl2, 20 mM KCl, temperature not specified in the publication); Escherichia coli [Teng 2013]
- 0.0000098 mM for 5'-O-[N-(threonyl)-sulfamoyl] adenosine (with L-serine as substrate, in 60 mM Tris, pH 7.6, 10 mM MgCl2, 20 mM KCl, temperature not specified in the publication); Yersinia pestis [Teng 2013]
- 0.0000101 mM for (2S,3R)-2-amino-N-((3-(2,4-diaminoquinazolin-7-yl)phenyl)-sulfonyl)-3-hydroxybutanamide (with L-serine as substrate, in 60 mM Tris, pH 7.6, 10 mM MgCl2, 20 mM KCl, temperature not specified in the publication); Homo sapiens [Teng 2013]
- 0.0000107 mM for (2S,3R)-2-amino-N-((3-(2,4-diaminoquinazolin-7-yl)phenyl)-sulfonyl)-3-hydroxybutanamide (with L-serine as substrate, in 60 mM Tris, pH 7.6, 10 mM MgCl2, 20 mM KCl, temperature not specified in the publication); Escherichia coli [Teng 2013]
- 0.0000122 mM for (2S,3R)-2-amino-N-((3-(4-amino-2-methylquinazolin-7-yl)-phenyl)sulfonyl)-3-hydroxybutanamide (with L-serine as substrate, in 60 mM Tris, pH 7.6, 10 mM MgCl2, 20 mM KCl, temperature not specified in the publication); Burkholderia thailandensis [Teng 2013]
- 0.0000131 mM for 5'-O-[N-(threonyl)-sulfamoyl] adenosine (with L-serine as substrate, in 60 mM Tris, pH 7.6, 10 mM MgCl2, 20 mM KCl, temperature not specified in the publication); Escherichia coli [Teng 2013]
- 0.0000134 mM for 5'-O-[N-(threonyl)-sulfamoyl] adenosine (with L-serine as substrate, in 60 mM Tris, pH 7.6, 10 mM MgCl2, 20 mM KCl, temperature not specified in the publication); Homo sapiens [Teng 2013]
- 0.0000141 mM for (2S,3R)-2-amino-N-(((E)-3-(6-aminopyrimidin-4-yl)styryl)-sulfonyl)-3-hydroxypentanamide (Ki above 0.05 mM, with L-serine as substrate, in 60 mM Tris, pH 7.6, 10 mM MgCl2, 20 mM KCl, temperature not specified in the publication); Burkholderia thailandensis [Teng 2013]
- 0.0000172 mM for (2S,3R)-2-amino-N-((3-(4-amino-2-methylquinazolin-7-yl)-phenyl)sulfonyl)-3-hydroxybutanamide (with L-serine as substrate, in 60 mM Tris, pH 7.6, 10 mM MgCl2, 20 mM KCl, temperature not specified in the publication); Escherichia coli [Teng 2013]
- 0.0000191 mM for borrelidin (pH 7.4, 30°C, recombinant mutant E458D); Escherichia coli [Li 2014]
- 0.00002 mM for (2S,3R)-2-amino-N-((3-(1-amino-3-chloroisoquinolin-6-yl)-phenyl)sulfonyl)-3-hydroxybutanamide (with L-serine as substrate, in 60 mM Tris, pH 7.6, 10 mM MgCl2, 20 mM KCl, temperature not specified in the publication); Escherichia coli [Teng 2013]
- 0.0000225 mM for (2S,3R)-2-amino-N-(((E)-3-(6-aminopyrimidin-4-yl)styryl)-sulfonyl)-3-hydroxy-4-methylpentanamide (with L-serine as substrate, in 60 mM Tris, pH 7.6, 10 mM MgCl2, 20 mM KCl, temperature not specified in the publication); Yersinia pestis [Teng 2013]
- 0.000023 mM for (2S,3R)-2-amino-N-((3-(1-amino-3-chloroisoquinolin-6-yl)-phenyl)sulfonyl)-3-hydroxybutanamide (with L-serine as substrate, in 60 mM Tris, pH 7.6, 10 mM MgCl2, 20 mM KCl, temperature not specified in the publication); Burkholderia thailandensis [Teng 2013]
- 0.000025 mM for (2S,3R)-2-amino-N-((3-(1-amino-3-chloroisoquinolin-6-yl)-phenyl)sulfonyl)-3-hydroxybutanamide (with L-serine as substrate, in 60 mM Tris, pH 7.6, 10 mM MgCl2, 20 mM KCl, temperature not specified in the publication); Yersinia pestis [Teng 2013]
- 0.000032 mM for (2S,3R)-2-amino-N-(((E)-3-(6-aminopyrimidin-4-yl)styryl)-sulfonyl)-3-hydroxypentanamide (Ki above 0.05 mM, with L-serine as substrate, in 60 mM Tris, pH 7.6, 10 mM MgCl2, 20 mM KCl, temperature not specified in the publication); Homo sapiens [Teng 2013]

References:
[Freist 1978] Freist, W.; Sternbach, H.; von der Haar, F.; Cramer, F. Threonyl-tRNA, lysyl-tRNA and arginyl-tRNA synthetases from baker's yeast. Substrate specificity with regard to ATP analogues (1978), Eur. J. Biochem., 84, 499-502.
[Freist 1995] Freist, W.; Gauss, D.H. Threonyl-tRNA synthetase. (1995), Biol. Chem. Hoppe-Seyler, 376, 213-224.
[Aoyama 1990] Aoyama, H. Spermine stimulates the threonyl-tRNA formation in rat liver (1990), Chem. Biol. Interact., 74, 33-43.
[Holley 1961] Holley, R.W.; Brunngraber, E.F.; Saad, F.; Williams, H.H. Partial purification of the threonine- and tyrosine-activating enzymes from rat liver, and the effect of potassium ion on the activity of the tyrosine enzyme (1961), J. Biol. Chem., 236, 197-199.
[Aoyama 1973] Aoyama, H.; Chaimovich, H. Effect of spermine on the reaction catalyzed by threonyl-tRNA synthetase from rat liver (1973), Biochim. Biophys. Acta, 309, 502-507.
[Yamada 1978] Yamada, H. Rapid purification of threonyl-tRNA synthetase from Saccharomyces carlsbergensis by affinity elution from phosphocellulose (1978), J. Biochem., 83, 1583-1589.
[Dignam 1980] Dignam, J.D.; Rhodes, D.G.; Deutscher, M.P. Purification and structural characterization of rat liver threonyl transfer ribonucleic acid synthetase (1980), Biochemistry, 19, 4978-4984.
[Gerken 1984] Gerken, S.C.; Arfin, S.M. Threonyl-tRNA synthetase from Chinese hamster ovary cells is phosphorylated on serine (1984), J. Biol. Chem., 259, 11160-11161.
[Bovee 2003] Bovee, M.L.; Pierce, M.A.; Francklyn, C.S. Induced fit and kinetic mechanism of adenylation catalyzed by Escherichia coli threonyl-tRNA synthetase (2003), Biochemistry, 42, 15102-15113.
[Dock-Bregeon 2000] Dock-Bregeon, A.; Sankaranarayanan, R.; Romby, P.; Caillet, J.; Springer, M.; Rees, B.; Francklyn, C.S.; Ehresmann, C.; Moras, D. Transfer RNA-mediated editing in threonyl-tRNA synthetase. The class II solution to the double discrimination problem (2000), Cell, 103, 877-884.
[Sankaranarayanan 1999] Sankaranarayanan, R.; Dock-Bregeon, A.C.; Romby, P.; Caillet, J.; Springer, M.; Rees, B.; Ehresmann, C.; Ehresmann, B.; Moras, D. The structure of threonyl-tRNA synthetase-tRNA(Thr) complex enlightens its repressor activity and reveals an essential zinc ion in the active site (1999), Cell, 97, 371-381.
[Nathanson 2000] Nathanson, L.; Deutscher, M.P. Active aminoacyl-tRNA synthetases are present in nuclei as a high molecular weight multienzyme complex (2000), J. Biol. Chem., 275, 31559-31562.
[Torres-Larios 2003] Torres-Larios, A.; Sankaranarayanan, R.; Rees, B.; Dock-Bregeon, A.C.; Moras, D. Conformational movements and cooperativity upon amino acid, ATP and tRNA binding in threonyl-tRNA synthetase (2003), J. Mol. Biol., 331, 201-211.
[Caillet 2003] Caillet, J.; Nogueira, T.; Masquida, B.; Winter, F.; Graffe, M.; Dock-Bregeon, A.C.; Torres-Larios, A.; Sankaranarayanan, R.; Westhof, E.; Ehresmann, B.; Ehresmann, C.; Romby, P.; Springer, M. The modular structure of Escherichia coli threonyl-tRNA synthetase as both an enzyme and a regulator of gene expression (2003), Mol. Microbiol., 47, 961-974.
[Sankaranarayanan 2000] Sankaranarayanan, R.; Dock-Bregeon, A.C.; Rees, B.; Bovee, M.; Caillet, J.; Romby, P.; Francklyn, C.S.; Moras, D. Zinc ion mediated amino acid discrimination by threonyl-tRNA synthetase (2000), Nat. Struct. Biol., 7, 461-465.
[Torres-Larios 2002] Torres-Larios, A.; Dock-Bregeon, A.C.; Romby, P.; Rees, B.; Sankaranarayanan, R.; Caillet, J.; Springer, M.; Ehresmann, C.; Ehresmann, B.; Moras, D. Structural basis of translational control by Escherichia coli threonyl tRNA synthetase (2002), Nat. Struct. Biol., 9, 343-347.
[Nagaoka 2003] Nagaoka, Y.; Ishikura, K.; Kuno, A.; Hasegawa, T. Evolution and tRNA recognition of threonyl-tRNA synthetase from an extreme thermophilic archaeon, Aeropyrum pernix K1 (2003), Viva Orig., 31, 62-70.
[Dwivedi 2004] Dwivedi, S.; Kruparani, S.P.; Sankaranarayanan, R. Cloning, expression, purification, crystallization and preliminary X-ray crystallographic investigations of a unique editing domain from archaebacteria (2004), Acta Crystallogr. Sect. D, 60, 1662-1664.
[Ruan 2005] Ruan, B.; Bovee, M.L.; Sacher, M.; Stathopoulos, C.; Poralla, K.; Francklyn, C.S.; Soll, D. A unique hydrophobic cluster near the active site contributes to differences in borrelidin inhibition among threonyl-tRNA synthetases (2005), J. Biol. Chem., 280, 571-577.
[Dock-Bregeon 2004] Dock-Bregeon, A.C.; Rees, B.; Torres-Larios, A.; Bey, G.; Caillet, J.; Moras, D. Achieving error-free translation; the mechanism of proofreading of threonyl-tRNA synthetase at atomic resolution (2004), Mol. Cell, 16, 375-386.
[Korencic 2004] Korencic, D.; Ahel, I.; Schelert, J.; Sacher, M.; Ruan, B.; Stathopoulos, C.; Blum, P.; Ibba, M.; Soll, D. A freestanding proofreading domain is required for protein synthesis quality control in archaea (2004), Proc. Natl. Acad. Sci. USA, 101, 10260-10265.
[Rigden 2004] Rigden, D.J. Archaea recruited D-Tyr-tRNATyr deacylase for editing in Thr-tRNA synthetase (2004), RNA, 10, 1845-1851.
[Zurek 2004] Zurek, J.; Bowman, A.L.; Sokalski, W.A.; Mulholland, A.J. MM and QM/MM modeling of threonyl-tRNA synthetase: model testing and simulations (2004), Struct. Chem., 15, 405-414.
[Hussain 2006] Hussain, T.; Kruparani, S.P.; Pal, B.; Dock-Bregeon, A.C.; Dwivedi, S.; Shekar, M.R.; Sureshbabu, K.; Sankaranarayanan, R. Post-transfer editing mechanism of a D-aminoacyl-tRNA deacylase-like domain in threonyl-tRNA synthetase from archaea (2006), EMBO J., 25, 4152-4162.
[Caillet 2007] Caillet, J.; Graffe, M.; Eyermann, F.; Romby, P.; Springer, M. Mutations in residues involved in zinc binding in the catalytic site of Escherichia coli threonyl-tRNA synthetase confer a dominant lethal phenotype (2007), J. Bacteriol., 189, 6839-6848.
[Malde 2009] Malde, A.K.; Mark, A.E. Binding and enantiomeric selectivity of threonyl-tRNA synthetase (2009), J. Am. Chem. Soc., 131, 3848-3849.
[Shimizu 2009] Shimizu, S.; Juan, E.C.; Sato, Y.; Miyashita, Y.; Hoque, M.M.; Suzuki, K.; Sagara, T.; Tsunoda, M.; Sekiguchi, T.; Dock-Bregeon, A.C.; Moras, D.; Takenaka, A. Two complementary enzymes for threonylation of tRNA in crenarchaeota: crystal structure of Aeropyrum pernix threonyl-tRNA synthetase lacking a cis-editing domain (2009), J. Mol. Biol., 394, 286-296.
[Berglund 2009] Berglund, A.K.; Spanning, E.; Biverstahl, H.; Maddalo, G.; Tellgren-Roth, C.; Maeler, L.; Glaser, E. Dual targeting to mitochondria and chloroplasts: Characterization of Thr-tRNA synthetase targeting peptide (2009), Mol. Plant, 2, 1298-1309.
[Minajigi 2011] Minajigi, A.; Deng, B.; Francklyn, C.S. Fidelity escape by the unnatural amino acid beta-hydroxynorvaline: an efficient substrate for Escherichia coli threonyl-tRNA synthetase with toxic effects on growth (2011), Biochemistry, 50, 1101-1109.
[Minajigi 2010] Minajigi, A.; Francklyn, C.S. Aminoacyl transfer rate dictates choice of editing pathway in threonyl-tRNA synthetase (2010), J. Biol. Chem., 285, 23810-23817.
[Su 2011] Su, D.; Lieberman, A.; Lang, B.F.; Simonovic, M.; Soell, D.; Ling, J. An unusual tRNAThr derived from tRNAHis reassigns in yeast mitochondria the CUN codons to threonine (2011), Nucleic Acids Res., 39, 4866-4874.
[Ling 2010] Ling, J.; Soell, D. Severe oxidative stress induces protein mistranslation through impairment of an aminoacyl-tRNA synthetase editing site (2010), Proc. Natl. Acad. Sci. USA, 107, 4028-4033.
[Ahmad 2012] Ahmad, S.; Sravankumar, A.S.; Kruparani, S.P.; Sankaranarayanan, R. Cloning, expression, purification, crystallization and preliminary X-ray crystallographic analyses of threonyl-tRNA synthetase editing domain from Aeropyrum pernix (2012), Acta Crystallogr. Sect. F, 68, 1390-1393.
[Ling 2012a] Ling, J.; Peterson, K.M.; Simonovic, I.; Soell, D.; Simonovic, M. The mechanism of pre-transfer editing in yeast mitochondrial threonyl-tRNA synthetase (2012), J. Biol. Chem., 287, 28518-28525.
[Teng 2013] Teng, M.; Hilgers, M.T.; Cunningham, M.L.; Borchardt, A.; Locke, J.B.; Abraham, S.; Haley, G.; Kwan, B.P.; Hall, C.; Hough, G.W.; Shaw, K.J.; Finn, J. Identification of bacteria-selective threonyl-tRNA synthetase substrate inhibitors by structure-based design (2013), J. Med. Chem., 56, 1748-1760.
[Bushnell 2012] Bushnell, E.A.; Huang, W.; Llano, J.; Gauld, J.W. Molecular dynamics investigation into substrate binding and identity of the catalytic base in the mechanism of threonyl-tRNA synthetase (2012), J. Phys. Chem. B, 116, 5205-5212.
[Ling 2012b] Ling, J.; Peterson, K.M.; Simonovic, I.; Cho, C.; Soell, D.; Simonovic, M. Yeast mitochondrial threonyl-tRNA synthetase recognizes tRNA isoacceptors by distinct mechanisms and promotes CUN codon reassignment (2012), Proc. Natl. Acad. Sci. USA, 109, 3281-3286.
[Wei 2017] Wei, W.; Gauld, J.; Monard, G. Pretransfer editing in threonyl-tRNA synthetase roles of differential solvent accessibility and intermediate stabilization (2017), ACS Catal., 7, 3102-3112 .
[Li 2014] Li, M.; Zhang, J.; Liu, C.; Fang, B.; Wang, X.; Xiang, W. Identification of borrelidin binding site on threonyl-tRNA synthetase (2014), Biochem. Biophys. Res. Commun., 451, 485-490 .
[Wellman 2014] Wellman, T.L.; Eckenstein, M.; Wong, C.; Rincon, M.; Ashikaga, T.; Mount, S.L.; Francklyn, C.S.; Lounsbury, K.M. Threonyl-tRNA synthetase overexpression correlates with angiogenic markers and progression of human ovarian cancer (2014), BMC Cancer, 14, 620 .
[Ye 2015] Ye, W.; Spanning, E.; Glaser, E.; Maeler, L. Interaction of the dual targeting peptide of Thr-tRNA synthetase with the chloroplastic receptor Toc34 in Arabidopsis thaliana (2015), FEBS open bio, 5, 405-412 .
[Li 2016] Li, M.; Wen, F.; Zhao, S.; Wang, P.; Li, S.; Zhang, Y.; Zheng, N.; Wang, J. Exploring the molecular basis for binding of inhibitors by threonyl-tRNA synthetase from Brucella abortus A virtual screening study (2016), Int. J. Mol. Sci., 17, E1078 .
[Zhou 2016] Zhou, X.L.; Chen, Y.; Fang, Z.P.; Ruan, Z.R.; Wang, Y.; Liu, R.J.; Xue, M.Q.; Wang, E.D. Translational quality control by bacterial threonyl-tRNA synthetases (2016), J. Biol. Chem., 291, 21208-21221 .
[Dutta 2018] Dutta, S.; Nandi, N. Classical molecular dynamics simulation of seryl tRNA synthetase and threonyl tRNA synthetase bound with tRNA and aminoacyl adenylate (2018), J. Biomol. Struct. Dyn., 2018, 1-23 .
[Zhou 2014] Zhou, X.L.; Ruan, Z.R.; Wang, M.; Fang, Z.P.; Wang, Y.; Chen, Y.; Liu, R.J.; Eriani, G.; Wang, E.D. A minimalist mitochondrial threonyl-tRNA synthetase exhibits tRNA-isoacceptor specificity during proofreading (2014), Nucleic Acids Res., 42, 13873-13886 .
[Wu 2014] Wu, J.; Fan, Y.; Ling, J. Mechanism of oxidant-induced mistranslation by threonyl-tRNA synthetase (2014), Nucleic Acids Res., 42, 6523-6531 .